# SPRED2
Type: protein
Organism: Homo sapiens
Identifier: Q7Z698
Protein name: Sprouty-related, EVH1 domain-containing protein 2

Curated causal relations that act on it:
hsa-miR-31-5p (microRNA) represses the expression of SPRED2 by post transcriptional regulation.
  Evidence (PMID 29605672; Homo sapiens, HaCaT cell): Luciferase reporter assay showed that miR-31 mimics significantly repressed the luciferase activity of constructs containing Spred2 3'UTR elements.

hsa-mir-210-3p (microRNA) represses the expression of SPRED2 by post transcriptional regulation.
  Evidence (PMID 26254226; Homo sapiens, HT-29 cell): MiR-210 can directly inhibit the expression of sprouty-related domain 2 of EVH1 (SPRED2), and SPRED2 reduces cell migration through ERK/c-Fos/MMP pathways.